Reaction catalysed:
- (R)-glycerate + NADP(+) = 2-hydroxy-3-oxopropanoate + NADPH + H(+)
- (R)-glycerate + NAD(+) = 2-hydroxy-3-oxopropanoate + NADH + H(+)
Rhea reactions: (R)-glycerate + NADP(+) = 2-hydroxy-3-oxopropanoate + NADPH + H(+) (RHEA:18841); (R)-glycerate + NAD(+) = 2-hydroxy-3-oxopropanoate + NADH + H(+) (RHEA:18845)
Pathways recorded on its proteins:
- Carbohydrate acid metabolism; galactarate degradation; D-glycerate from galactarate (2)
- Organic acid metabolism; glycolate degradation; 3-phospho-D-glycerate from glycolate (1)

Swiss-Prot proteins (3 in 2 organisms):
- Escherichia coli (strain K12): garR (P0ABQ2), glxR (P77161)
- Escherichia coli O6:H1 (strain CFT073 / ATCC 700928 / UPEC): garR (P0ABQ3)

This is EC 1.1.1.60, 2-hydroxy-3-oxopropionate reductase.
Other names: tartronate semialdehyde reductase
Class: Oxidoreductases (EC 1.-.-.-) > Acting on the CH-OH group of donors (EC 1.1.-.-) > With NAD(+) or NADP(+) as acceptor (EC 1.1.1.-)
